1D-myo-inositol hexakisphosphate biosynthesis I (from Ins(1,4,5)P3)

Organisms with evidence: not recorded in this copy
Source: PlantCyc 17.0

Identifier: PWY-6361
Pathway class: Phytate Biosynthesis
Part of: superpathway of 1D-myo-inositol hexakisphosphate biosynthesis (plants)
Linked pathways: D-myo-inositol (1,4,5)-trisphosphate -> D-myo-inositol (1,4,5)-trisphosphate biosynthesis

Reaction steps:
1. D-myo-inositol (1,4,5)-trisphosphate + ATP => H+ + D-myo-inositol (1,3,4,5)-tetrakisphosphate + ADP (EC 2.7.1.127; 2.7.1.127-RXN)
   no enzyme is linked to this step in the database
2. D-myo-inositol (1,4,5)-trisphosphate + ATP => H+ + D-myo-inositol (1,4,5,6)-tetrakisphosphate + ADP (EC 2.7.1.151; 2.7.1.151-RXN)
   enzyme: polyphosphate 6-kinase [Arabidopsis thaliana], encoded by IPK2β (AT5G61760); evidence: PMID 16107538, 12226109. Note: The Arabidopsis thaliana gene IPK2β encodes a protein with inositol polyphosphate 6-/3-/5-kinase activity. AtIpk2β's 6-/3-kinase activity is predominant, and this enzyme was shown to convert Ins(1,4,5)P3 to Ins(1,3,4,5,6)P5, predominantly via an Ins(1,4,5,6)P4 intermediate. This enzyme was also shown to display a novel 5-kinase activity towards Ins(1,3,4,6)P4 and Ins(1,2,3,4,6)P5. The protein was recombinantly expressed in E.coli and purified to test its substrate specificity. The enzyme was also shown to restore inositol polyphosphate production and the temperature-sensitive growth of ipk2Δ yeast mutant lacking but not that of yeast mutants ipk1Δ or kcs1Δ.
   enzyme: polyphosphate 6-kinase [Arabidopsis thaliana], encoded by IPK2α (AT5G07370); evidence: PMID 16107538, 12226109. Note: The Arabidopsis thaliana gene IPK2α encodes a protein with inositol polyphosphate 6-/3-/5-kinase activity. AtIpk2α 6-/3-kinase activity is predominant, and this enzyme was shown to convert Ins(1,4,5)P3 to Ins(1,3,4,5,6)P5, predominantly via an Ins(1,4,5,6)P4 intermediate. This enzyme was also shown to display a novel 5-kinase activity towards Ins(1,3,4,6)P4 and Ins(1,2,3,4,6)P5. The protein was recombinantly expressed in E.coli and purified to test its substrate specificity. The enzyme was also shown to restore inositol polyphosphate production and the temperature-sensitive growth of ipk2Δ yeast mutant lacking but not that of yeast mutants ipk1Δ or kcs1Δ.
3. D-myo-inositol (1,4,5,6)-tetrakisphosphate + ATP => H+ + D-myo-inositol 1,3,4,5,6-pentakisphosphate + ADP (EC 2.7.1.151; RXN-7162)
   enzyme: polyphosphate 3-kinase [Arabidopsis thaliana], encoded by IPK2β (AT5G61760); evidence: PMID 16107538, 12226109. Note: The Arabidopsis thaliana gene IPK2β encodes a protein with inositol polyphosphate 6-/3-/5-kinase activity. AtIpk2β's 6-/3-kinase activity is predominant, and this enzyme was shown to convert Ins(1,4,5)P3 to Ins(1,3,4,5,6)P5, predominantly via an Ins(1,4,5,6)P4 intermediate. This enzyme was also shown to display a novel 5-kinase activity towards Ins(1,3,4,6)P4 and Ins(1,2,3,4,6)P5. The protein was recombinantly expressed in E.coli and purified to test its substrate specificity. The enzyme was also shown to restore inositol polyphosphate production and the temperature-sensitive growth of ipk2Δ yeast mutant lacking but not that of yeast mutants ipk1Δ or kcs1Δ.
   enzyme: polyphosphate 3-kinase [Arabidopsis thaliana], encoded by IPK2α (AT5G07370); evidence: PMID 16107538, 12226109. Note: The Arabidopsis thaliana gene IPK2α encodes a protein with inositol polyphosphate 6-/3-/5-kinase activity. AtIpk2α 6-/3-kinase activity is predominant, and this enzyme was shown to convert Ins(1,4,5)P3 to Ins(1,3,4,5,6)P5, predominantly via an Ins(1,4,5,6)P4 intermediate. This enzyme was also shown to display a novel 5-kinase activity towards Ins(1,3,4,6)P4 and Ins(1,2,3,4,6)P5. The protein was recombinantly expressed in E.coli and purified to test its substrate specificity. The enzyme was also shown to restore inositol polyphosphate production and the temperature-sensitive growth of ipk2Δ yeast mutant lacking but not that of yeast mutants ipk1Δ or kcs1Δ.
4. D-myo-inositol (1,3,4,5)-tetrakisphosphate + ATP => H+ + D-myo-inositol 1,3,4,5,6-pentakisphosphate + ADP (EC 2.7.1.151; RXN-7184)
   enzyme: polyphosphate 6-kinase [Arabidopsis thaliana], encoded by IPK2β (AT5G61760); evidence: PMID 16107538, 12226109. Note: The Arabidopsis thaliana gene IPK2β encodes a protein with inositol polyphosphate 6-/3-/5-kinase activity. AtIpk2β's 6-/3-kinase activity is predominant, and this enzyme was shown to convert Ins(1,4,5)P3 to Ins(1,3,4,5,6)P5, predominantly via an Ins(1,4,5,6)P4 intermediate. This enzyme was also shown to display a novel 5-kinase activity towards Ins(1,3,4,6)P4 and Ins(1,2,3,4,6)P5. The protein was recombinantly expressed in E.coli and purified to test its substrate specificity. The enzyme was also shown to restore inositol polyphosphate production and the temperature-sensitive growth of ipk2Δ yeast mutant lacking but not that of yeast mutants ipk1Δ or kcs1Δ.
   enzyme: polyphosphate 6-kinase [Arabidopsis thaliana], encoded by IPK2α (AT5G07370); evidence: PMID 16107538, 12226109. Note: The Arabidopsis thaliana gene IPK2α encodes a protein with inositol polyphosphate 6-/3-/5-kinase activity. AtIpk2α 6-/3-kinase activity is predominant, and this enzyme was shown to convert Ins(1,4,5)P3 to Ins(1,3,4,5,6)P5, predominantly via an Ins(1,4,5,6)P4 intermediate. This enzyme was also shown to display a novel 5-kinase activity towards Ins(1,3,4,6)P4 and Ins(1,2,3,4,6)P5. The protein was recombinantly expressed in E.coli and purified to test its substrate specificity. The enzyme was also shown to restore inositol polyphosphate production and the temperature-sensitive growth of ipk2Δ yeast mutant lacking but not that of yeast mutants ipk1Δ or kcs1Δ.
   follows step 1
5. ATP + D-myo-inositol 1,3,4,5,6-pentakisphosphate => ADP + phytate + H+ (EC 2.7.1.158; RXN-7163)
   enzyme: polyphosphate 2-kinase [Arabidopsis thaliana], encoded by IPK1 (AT5G42810); evidence: PMID 16107538. Note: The Arabidopsis thaliana gene IPK1 encodes a protein with inositol polyphosphate 2-kinase activity. AtIpk1 was recombinantly expressed in E.coli and purified to test its substrate specificity. In the Arabidopsis thaliana atipk1-1 mutants containing a T-DNA insertion in the IPK1 gene, seed phytate (InsP6) levels are reduced by 83% of that of wild-type Arabidopsis plants. Interestingly, the levels of InsP6 precursors (InsP4 and InsP5) increased significantly leading to the production of a total amount of IPs similar to that of wild-type.
   enzyme: Ins(1,3,4,5,6)P5 2-kinase [Glycine max], gene not recorded; inhibited by potassium chloride, Ca2+; evidence: PMID 7961779. Note: This enzyme catalyzes the preferential conversion of Ins(1,3,4,5,6)P5 to InsP6 but can also utilize Ins(1,4,5,6)P4 as substrate. Mg2+ was shown to be essential yielding maximum activity at 4 mM. KCl acts as a strong inhibitor at 200 mM, although preliminary experiments showed that 50 mM gave optimal activity. This enzyme was purified from extracts of immature soybean seeds.
   follows step 3

Genes (3): IPK2β, IPK2α, IPK1
